Similarities and differences in circadian control of transcript accumulation in key genes involved in primary metabolism and signalling
Circadian regulation of the transcriptome in a complex polyploid crop. Hannah Rees, et al. PLoS Biol. 2022 Oct;20(10):e3001802. PMC9560141, F5

Circles represent metabolites involved in the breakdown and biosynthesis of starch. Starch synthesis occurs during the day and breakdown occurs at night as indicated by the white to grey shading gradient. The dotted line encloses processes that take place in the chloroplast or vacuole. HP, Hexose-phosphate; Tre6P, Trehalose-6-phosphate; TP, Triose phosphate; 3-PGA, Glycerate 3-phosphate; Fru6P, Fructose-6-phosphate; Glc6P, Glucose-6-phosphate; Glc1P, Glucose-1-phosphate; ATP, Adensoine tri phosphate; ADP-Glc, ADP-glucose; TPS, Trehalose phosphate synthase; TPP, Trehalose phosphate phosphatase; PGK1, Phosphoglycerate kinase 1; PGI1, Glucose-6-phosphate isomerase; PGM1, Phosphoglucomutase-1; PHS1 and 2, ALPHA-GLUCAN PHOSPHORYLASE 1 and 2; AGPase, ADP-Glc pyrophosphorylase; BAM1,3,5, β-amylase 1,3,5; ISA1,2,3, Isoamylase 1,2,3; DPE1,2, Disproportionating enzyme1 and 2; SBEI,II, Starch branching enzyme I, II; PU1, Pullulanase 1; PWD, Phosphoglucan, water dikinase; GWD, α-glucan, water dikinase; SEX4, starch excess 4; AMY3, α-amylase; GBSS, Granule bound Starch synthase; SSI-IV, Starch synthase I-IV; UDPGlc, UDP-glucose. Pathway references: [–].

Text mining of the figure suggests these Homo sapiens genes: HP, PGM1, GLC1P, PGK1, SS3, 106049960
Text mining of the figure suggests these Mus musculus genes: Hp, tp, Pgm1, Pgk1, 106049961
